Olfr459 (MGI:MGI:3030293)
GO-CAM causal activity model. Organism: Mus musculus.

Annotated activities:
- Or9a2 acts causally upstream of or within sensory perception of smell [sequence alignment: PMID 14611657]
- Or9a2 acts causally upstream of or within G protein-coupled receptor signaling pathway [sequence alignment: PMID 14611657]
- Or9a2 has olfactory receptor activity [sequence alignment: PMID 14611657]
Other statements:
- Or9a2 (located in membrane) [sequence alignment: PMID 14611657]